MNXR156355: Transport of 3-Hydroxy-2-Methylpropanoate, Diffusion

Reaction: (S)-3-hydroxy-2-methylpropanoate (MNXM1105921) [side 1] = (S)-3-hydroxy-2-methylpropanoate (MNXM1105921) [side 2]
Mass and charge balanced. Transport between compartments.
Compounds:
- (S)-3-hydroxy-2-methylpropanoate (MNXM1105921; chebi:62638), C4H7O3, charge -1, SMILES C[C@@H](CO)C(=O)[O-]

The same reaction in each source database:
- BiGG 3HMPtd (Transport of 3-Hydroxy-2-Methylpropanoate, Diffusion): 3-Hydroxy-2-methylpropanoate [extracellular] = 3-Hydroxy-2-methylpropanoate [cytosol]
- BiGG 3HMPtm (Transport of 3-Hydroxy-Isobutyrate, Mitochondrial): 3-Hydroxy-2-methylpropanoate [cytosol] = 3-Hydroxy-2-methylpropanoate [mitochondrion]
- BiGG EX_3hmp_e (Exchange of 3-Hydroxy-2-Methylpropanoate): 3-Hydroxy-2-methylpropanoate [model boundary] = 3-Hydroxy-2-methylpropanoate [extracellular]
- VMH 3HMPtd: 3-hydroxy-2-methylpropanoate [cytosol] => 3-hydroxy-2-methylpropanoate [extracellular]
- VMH 3HMPtm: 3-hydroxy-2-methylpropanoate [mitochondrion] => 3-hydroxy-2-methylpropanoate [cytosol]
